PR domain zinc finger protein 2 (gene PRDM2, UniProt Q13029, HMDBP01867, locus 1p36.21); also called GATA-3-binding protein G3B, Lysine N-methyltransferase 8, MTB-ZF, MTE-binding protein, PR domain-containing protein 2, Retinoblastoma protein-interacting zinc finger protein, Zinc finger protein RIZ

Organism: Homo sapiens
EC: 2.1.1.-
Location: Nucleus
General function: Involved in DNA binding
Specific function: S-adenosyl-L-methionine-dependent histone methyltransferase that specifically methylates 'Lys-9' of histone H3. May function as a DNA-binding transcription factor. Binds to the macrophage-specific TPA-responsive element (MTE) of the HMOX1 (heme oxygenase 1) gene and may act as a transcriptional activator of this gene.
Domains: SET (PF00856)

Reactions:
S-Adenosylmethionine + L-lysine-[histone] = S-Adenosylhomocysteine + N(6)-methyl-L-lysine-[histone] (experimental data)

Associated metabolites:
Heme; L-Lysine; Zinc; S-Adenosylmethionine; S-Adenosylhomocysteine

Gene Ontology:
Biological process: transcription, DNA-dependent; histone lysine methylation; response to estradiol stimulus
Cellular component: nucleus; Golgi apparatus
Component: nucleus; intracellular membrane-bounded organelle; membrane-bounded organelle; organelle; intracellular; cell part
Function: nucleic acid binding; transcription regulator activity; dna binding; cation binding; metal ion binding; zinc ion binding; binding; transition metal ion binding; ion binding
Molecular function: sequence-specific DNA binding transcription factor activity; metal ion binding; histone-lysine N-methyltransferase activity; DNA binding; zinc ion binding
Process: regulation of transcription; regulation of gene expression; regulation of macromolecule metabolic process; regulation of metabolic process; regulation of biological process; biological regulation

References:
PMID 16710414, PMID 15302935, PMID 17081983, PMID 18220336, PMID 7538672, PMID 9006946, PMID 7590293, PMID 8654390, PMID 14633678, PMID 18082620